RNA toxicity leads to activation of NFKB pathway
TWEAK/Fn14, a pathway and novel therapeutic target in myotonic dystrophy. Ramesh S. Yadava, et al. Hum Mol Genet. 2015 Apr 1;24(7):2035-2048. PMC4355029, Figure 4

RNA toxicity leads to activation of NF-κB pathway. Schema represents the pathway for TWEAK/Fn14 signaling through NF-κB. (A and B) Western blots of mouse skeletal muscle protein extracts show increased Fn14 (A), and decreased cIAP1 (BIRC2) in DM5-(D+) (induced) mice (B). (C) Immunofluorescence of serial sections shows increased Fn14, NIK and NF-κB2 in skeletal muscle from DM5-(D+) mice and absence of increased NIK or NF-κB2 in DM5Fn14−/−-(D+) mice. (D and E) Western blots show DM5-(D+) mice have increased NF-κB2 p100 processing to p52 (D), and elevated p-p65 (E). (F–J) In individuals with DM1, western blotting of skeletal muscle protein extracts show increased Fn14 (F), decreased cIAP1 (BIRC2) (G), increased processing of NF-κB2 p100 to p52 (H), which is quantified in (I); (n = 4 per group); error bars are mean ± SEM; *P = 0.037 (Student's t test); and increased p-p65 in DM1 (J).

Possible Homo sapiens genes, matched automatically to the figure's text: GAPDH, BIRC2, RELB
